Target: NMUR1
Organism: Homo sapiens
Identifier: Q9HB89
Protein name: Neuromedin-U receptor 1

Regulation collected from pathway and interaction resources:
1. NMU (Neuromedin-U) activates NMUR1 [CellChatDB, CellPhoneDB, CellTalkDB, Fantom5, Guide2Pharma, HINT, HPMR, HPRD, KEGG, Ramilowski2015, STRING, Wang, connectomeDB2020, iTALK, scConnect; PMID 10811630, 10894543, 10899166, 15292653, 15331768, 35440625]
2. NMS (Neuromedin-S) activates NMUR1 [CellChatDB, CellPhoneDB, CellTalkDB, Fantom5, Guide2Pharma, HINT, HPMR, HPRD, Ramilowski2015, SIGNOR, Wang, connectomeDB2020, iTALK, scConnect; PMID 29288685, 15635449, 35440625]
3. Binding partners, no direction known: NMUR1 [HINT, HPRD; PMID 10783389, 10811630]

Intercellular roles and location: cell surface, extracellular, intracellular, plasma membrane, plasma membrane transmembrane, receptor, transmembrane